MNXR173415: Acylneuraminyl hydrolase

Reaction: N-acetyl-alpha-neuraminate (MNXM1106048) + a ganglioside GT1b (d18:1(4E)) (MNXM732820) = a ganglioside GQ1b (d18:1(4E)) (MNXM3909) + H2O (WATER)
Not balanced or not checked.
EC numbers: 3.2.1.18 (exo-alpha-sialidase)

The same reaction in each source database:
- ModelSEED rxn15515 (Acylneuraminyl hydrolase; R05115): GT1b + N-Acetyl-alpha-neuraminate = H2O + GQ1
